Organism: Homo sapiens
EC: 7.1.1.2
Location: Mitochondrion membrane; Multi-pass membrane protein
General function: Involved in NADH dehydrogenase (ubiquinone) activity
Specific function: Core subunit of the mitochondrial membrane respiratory chain NADH dehydrogenase (Complex I) that is believed to belong to the minimal assembly required for catalysis. Complex I functions in the transfer of electrons from NADH to the respiratory chain. The immediate electron acceptor for the enzyme is believed to be ubiquinone (By similarity).
Domains: Oxidored_q4 (PF00507)

Reactions
QH2 + Acceptor = Ubiquinone-2 + Reduced acceptor (experimental data; R02166)

Pathways
Oxidative phosphorylation (map00190); Parkinson disease (map05012)

Associated metabolites
NAD; NADH; Ubiquinone-1; Ubiquinol 8; Coenzyme Q10; QH(2); QH2; Ubiquinone-2

Gene Ontology
Biological process: small molecule metabolic process; response to oxidative stress; mitochondrial electron transport, NADH to ubiquinone; response to hormone stimulus; response to light intensity
Cellular component: integral to membrane; mitochondrial respiratory chain complex I
Function: catalytic activity; oxidoreductase activity; oxidoreductase activity, acting on nadh or nadph; nadh dehydrogenase activity; nadh dehydrogenase (quinone) activity; nadh dehydrogenase (ubiquinone) activity
Molecular function: NADH dehydrogenase (ubiquinone) activity
Process: metabolic process; oxidation reduction

References
PMID 12611891, PMID 7219534, PMID 12949126, PMID 11130070, PMID 12840039, PMID 14760490, PMID 3921850, PMID 1757091, PMID 6343397, PMID 11456298, PMID 17152068

Protein: NADH-ubiquinone oxidoreductase chain 3 (gene MT-ND3, UniProt P03897, HMDBP00182); also called NADH dehydrogenase subunit 3